PHIP (Homo sapiens): relations recorded in Comparative Toxicogenomics Database
Pathway Commons computed the links between genes from records about chemicals. Many just mean that two genes share a chemical or a treatment in the cited papers.

PHIP has its expression controlled by NOG [PMID 27188386]; TP53 [PMID 15016801].
PHIP has its state changed by AQP7 [PMID 11972053, 32406909]; AQP9 [PMID 11972053, 19341753, 32406909]; AS3MT [PMID 28537708, 32406909]; CTSL [PMID 23968587, 32406909]; GSTO1 [PMID 16930657, 32406909]; PNP [PMID 12928150, 19248796, 32406909]; SLCO1B1 [PMID 16479312, 32406909].
PHIP is affected by (-)-epigallocatechin 3-gallate [PMID 22079256]; 2,2',4,4'-Tetrabromodiphenyl ether [PMID 31675489]; 2,4-dibromophenyl 2,4,6-tribromophenyl ether [PMID 31675489]; 2-methylcholine [PMID 21179406]; 3,3',5,5'-tetrabromobisphenol A [PMID 31675489]; 4,4'-sulfonyldiphenol [PMID 31945527]; 5-fluorouracil; CGP 52608 [PMID 28238834]; FR900359 [PMID 37730182]; Resveratrol [PMID 23557933]; aflatoxin B1 [PMID 27153756]; aflatoxin M1 [PMID 30928695]; all-trans-retinoic acid [PMID 15894607]; aristolochic acid A [PMID 33212167]; arsenite(3-) [PMID 32406909]; bisphenol A [PMID 31601247]; caffeine [PMID 35688186]; clorgyline [PMID 19691856]; copper(II) sulfate [PMID 19549813]; coumarin [PMID 35688186]; decabromodiphenyl ether [PMID 31675489]; dorsomorphin [PMID 27188386]; doxorubicin [PMID 29803840]; formaldehyde [PMID 23649840]; methyl methanesulfonate [PMID 23649840].
PHIP is affected by panobinostat [PMID 26272509, 27188386]; perfluorooctane-1-sulfonic acid [PMID 27153767]; piroxicam [PMID 21858171]; polychlorobiphenyl [PMID 21334430]; potassium chromate [PMID 22079256]; ribonucleotide; sodium arsenite [PMID 28589171]; trichostatin A [PMID 24935251, 28542535]; valproic acid [PMID 20546886, 23179753, 24383497, 26272509, 27188386, 29427782].
PHIP is in a complex with G3BP1; RORA.